EC 2.3.2.B23: ASPA (BRENDA)

Stierle, S.A.; Harken, L.; Li, S.M. Production of diketopiperazine derivatives by pathway engineering with different cyclodipeptide synthases from various Streptomyces strains (2023), ACS Synth. Biol., 12, 1804-1812.
Organisms: Streptomyces monomycini, Streptomyces monomycini NRRL B-24309, Streptomyces sp. NRRL F-5053, Streptomyces sp. NRRL S-1868, Streptomyces varsoviensis, Streptomyces varsoviensis NRRL B-3589
Substrates and products: L-tryptophanyl-tRNATrp + L-alanyl-tRNAAla -> tRNATrp + tRNAAla + cyclo(L-tryptophanyl-L-alanyl) [Streptomyces sp. NRRL S-1868]; L-tryptophanyl-tRNATrp + L-leucyl-tRNALeu -> tRNATrp + tRNALeu + cyclo(L-tryptophanyl-L-leucyl) [Streptomyces sp. NRRL F-5053]; L-tryptophanyl-tRNATrp + L-phenylalanyl-tRNAPhe -> tRNATrp + tRNAPhe + cyclo(L-tryptophanyl-L-phenylalanyl) [Streptomyces monomycini, Streptomyces varsoviensis, Streptomyces monomycini NRRL B-24309, Streptomyces varsoviensis NRRL B-3589]; L-tryptophanyl-tRNATrp + L-prolyl-tRNAPro -> tRNATrp + tRNAPro + cyclo(L-tryptophanyl-L-prolyl) [Streptomyces sp. NRRL S-1868]; L-tryptophanyl-tRNATrp + L-tyrosyl-tRNATyr -> tRNATrp + tRNATyr + cyclo(L-tryptophanyl-L-tyrosyl) [Streptomyces varsoviensis, Streptomyces varsoviensis NRRL B-3589]
Application: synthesis (expression of CDPS and genes gtmB-gtmE for tailoring enzymes from Streptomyces cinnamoneus enables the synthesis of modified cyclodipeptides) [Streptomyces monomycini, Streptomyces varsoviensis, Streptomyces sp. NRRL F-5053, Streptomyces sp. NRRL S-1868]
Names used: ASPA [Streptomyces sp. NRRL S-1868]; CWLS1 [Streptomyces sp. NRRL F-5053]; GutA24309 [Streptomyces monomycini]; GutA3589 [Streptomyces varsoviensis]; NasA [Streptomyces sp. NRRL S-1868]

Zhang, Y.; Yao, T.; Jiang, Y.; Li, H.; Yuan, W.; Li, W. Deciphering a cyclodipeptide synthase pathway encoding prenylated indole alkaloids in Streptomyces leeuwenhoekii (2021), Appl. Environ. Microbiol., 87, e02525.
Organisms: Streptomyces leeuwenhoekii, Streptomyces leeuwenhoekii NRRL B-24963
Substrates and products: L-tryptophanyl-tRNATrp + L-tryptophanyl-tRNATrp -> 2 tRNATrp + cyclo(L-tryptophanyl-L-tryptophanyl) [Streptomyces leeuwenhoekii, Streptomyces leeuwenhoekii NRRL B-24963]
Function: physiological function (expression of CDPS SazA and of SazB harboring fused domains: phytoene synthase-like prenyltransferase and methyltransferase, in Streptomyces albus J1074 leads to the production of four prenylated indole alkaloids, including streptoazines A to C. SazA catalyzes the formation of cyclo(L-Trp-L-Trp)) [Streptomyces leeuwenhoekii]
Cloning: expression in Streptomyces albus J1074 [Streptomyces leeuwenhoekii]
Names used: SazA [Streptomyces leeuwenhoekii]

Deletti, G.; Green, S.D.; Weber, C.; Patterson, K.N.; Joshi, S.S.; Khopade, T.M.; Coban, M.; Veek-Wilson, J.; Caulfield, T.R.; Viswanathan, R.; Lane, A.L. Unveiling an indole alkaloid diketopiperazine biosynthetic pathway that features a unique stereoisomerase and multifunctional methyltransferase (2023), Nat. Commun., 14, 2558.
Organisms: Nocardiopsis sp. CMB-M0232
Protein: A0A0R7QWN6, A0A0R7QX11 (A0A0R7QX11: isoform NcdA)
Substrates and products: 2 L-tryptophanyl-tRNATrp -> 2 tRNATrp + cyclo(L-tryptophanyl-L-tryptophanyl)
Function: physiological function (either CDPS NozA or NcdA is responsible for synthesis of the cyclo-L-Trp-L-Trp diketopiperazine precursor of 2,5-diketopiperazines)
Names used: NcdA; NozA